Curated chemical-gene interactions, Comparative Toxicogenomics Database
Organism: Gallus gallus

Effects on cell and tissue processes:
- the compound inhibits the reaction [[(3R)-((2,3-dihydro-5-methyl-3-((4-morpholinyl)methyl)pyrrolo-(1,2,3-de)-1,4-benzoxazin-6-yl)(1-naphthalenyl))methanone affects the susceptibility to Adenosine Triphosphate] which affects cellular calcium ion homeostasis], in Embryo, Nonmammalian, Retina, Cells, Cultured (PMID 30838518)
- the compound inhibits the reaction [(3R)-((2,3-dihydro-5-methyl-3-((4-morpholinyl)methyl)pyrrolo-(1,2,3-de)-1,4-benzoxazin-6-yl)(1-naphthalenyl))methanone results in decreased cellular metabolic process], in Embryo, Nonmammalian, Retina, Cells, Cultured (PMID 30838518)
- the compound inhibits the reaction [[(3R)-((2,3-dihydro-5-methyl-3-((4-morpholinyl)methyl)pyrrolo-(1,2,3-de)-1,4-benzoxazin-6-yl)(1-naphthalenyl))methanone results in increased import into cell] which results in increased import of lissamine rhodamine B], in Embryo, Nonmammalian, Retina, Cells, Cultured (PMID 30838518)
- the compound inhibits the reaction [[[Adenosine Triphosphate co-treated with (3R)-((2,3-dihydro-5-methyl-3-((4-morpholinyl)methyl)pyrrolo-(1,2,3-de)-1,4-benzoxazin-6-yl)(1-naphthalenyl))methanone] results in increased import into cell] which results in increased import of lissamine rhodamine B], in Embryo, Nonmammalian, Retina, Cells, Cultured (PMID 30838518)

Compound: 3-(5-(2,3-dichlorophenyl)-1H-tetrazol-1-yl)methylpyridine (MeSH C523668)
